SBML model, repository cristian11fg/cellcollective-boolean-reduction: Virtual chondrocyte - PPI layer (part 1 of 2)

Comprehensive intracellular regulatory network of articular chondrocyte in health and osteoarthritis. The focus is on articular cartilage and osteoarthritis: growth plate network was used as a starting point and was extended to articular cartilage chondrocyte. The full regulatory network is composed of 2 subnetworkss: (1) the protein signalling pathways (from growth factors to the transcription factors) and (2) the gene regulatory network (transcription factors regulating the gene that code for the upstream proteins). This version corresponds to the part (1) protein signalling network.

Compartments: cytosol

Species
- GLI2: symbol S_1; initial 0; levels 0-1. Glioma-associated oncogene family members (Gli1/2/3) act as a transcription factor downtream of hedgehog signalling in skeletal cells PMID016571352 PMID026023726 MGI:95728 , NCBI gene:14633
- BMP: symbol S_2; initial 0; levels 0-1. The downstream effect of BMP ligands depends on the receptors they bind to. The model only includes a subset of potential downstream effects (noth canonical and non canonical) PMID031450621 Overexpression of BMP2 was found in osteoarthritic tissues PMID012681954 PMID020211748 PMID025401122 In growth plate BMP2 and 6 are not expressed in proliferative chondrocytes and the level rises till hypetrophy. PMID017400805 Bone Morphogenic proteins are important factors regulating chondrogenesis and skeletogenesis during normal embryonic development e.g. Bmp2, MGI:88177; NCBI gene: 12156 BMP signalling
- ATF2: symbol S_3; initial 0; levels 0-1. ATF2 activation, downstream of the p38 and JNK kinase, may be involved in both pro-catabolic and pro-anabolic processes, the exact mechanisms are yet to be discovered. PMID018698181 PMID033188182 PMID020506210 Activating transcription factor 2 (Atf2 or Creb2): MGI:109349 , NCBI gene:11909 ATF-2 activation inhibits chondrocyte hypertrophy in mouse articular cartilage PMID020506210 ATF2 also called CRE-BP1, CREB2, is a cAMP response element (CRE). It has a transcriptional activity and acts downstream of the TGF-β pathway PMID010085140
- Proteoglycans: symbol S_4; initial 0; levels 0-1. They provide to cartilage its load bearing function and biomechanical properties PMID032584809 PMID015952258 Proteoglycans are extracellular matrix (ECM) proteins that have been functionalized by some glycans. Aggrecan is the major type of proteoglycan in the articular cartilage PMID011942407 gene: Aggrecan Acan (or Agc1). MGI:99602, NCBI Gene: 11595 Proteoglycans are among the main constituents of the ECM, secreted by chondrocytes, they provide to cartilage its hydrogel property, which is essential for the load-bearing function of the knee joint. PMID030813547 PMID016143826 Loss of proteoglyc
- FRZB: symbol S_5; initial 0; levels 0-1; fixed. Verapamil (overexpressing sFRP3) protects against cartilage degradation in osteoarthritis by inhibiting Wnt/β-catenin signaling PMID024658359 FrzB may have a protective role against cartilage degradation and MMP induction in mouse chondrocytes by attenuating deleterious effects of the activation of the canonical Wnt/β-catenin pathway. PMID024984954 Frizzled-related protein (Frzb) or secreted frizzled-related protein 3 (sFRP3) : MGI:892032, NCBI gene: 20378 Frzb mRNA level negatively correlates with osteoarthritis and is regulated by osteoarthritis-associated factors. Frzb is a natural brake on
- ELK-1: symbol S_6; initial 0; levels 0-1. They are transcription factors acting downstream of MAPK signalling. In particular they are activated by ERK1/2 For instance Elk-1 (NCBI Gene: 13712) is part of the Ets familly of transcription factors and transduces signals downtsream of MAPK to the nucleus. We consider Ets1 and Elk1 redundant in this model PMID018698181 Ets Familly (Elk1) NCBI Gene: 13712 / (Ets1) MGI:95455, NCBI gene: 23871 Ets1, the founding member of the Ets transcription factor family is involved in several developmental processes. It also controls expression of cytokine and chemokine genes (Uniprot). PMID018698181 PMID0
- MEF2C: symbol S_7; initial 0; levels 0-1. Among the 4 mammal MEF2 genes, MEF2C (myocyte enhancer factor 2C) have been shown to have an important role in endochondral ossification PMID017959722 PMID022421045 PMID017336904 PMID025715393 Myocyte enhancer factor 2C (Mef2c): MGI:99458, NCBI gene:17260 MEF2C is expressed in (pre)hypertrophic chondrocyte promote expression, at the transcriptional level, of genes related to hypertrophy such as Col-X PMID017336904 PMID022421045 MEF2C operates upstream of Runx2 in chondrocyte hypertrophy and that is it directly or indirectly responsible for its expression. PMID017659995
- PPR: symbol S_8; initial 0; levels 0-1. PTH/PTHrP receptor (PPR). Membranar receptor expressed by chondroctes and to which PThrP binds. Expression of this receptor will define if a cell is sensitive to PThrP signalling. PPR is expressed in pre-hypertrophic chondrocyte in the GP PMID012050144 PMID015771625 Pth1r, parathyroid hormone 1 receptor. MGI:97801 , NCBI gene19228
- COL-II: symbol S_9; initial 0; levels 0-1. The so called "Type II" collagen in cartilage is really a type II, IX and XI combo of fibers PMID018442706 Type II collagen is one of the major component of extracellular matrix (ECM) surrounding proliferative or stable chondrocytes, it amount to 15–22% of the ECM by wet weight PMID029800616 Type II collagen (col2a1): MGI:88452, NCBI gene:12824 Collagen is present in the shape of fibers in the pericellular and extracellular cartilage matrix. One of the hallmark of osteoarthritis is the replacement of type II collagen by other types, sucha as type X collagen secreted by hypertophic chondrocytes
- FGFR3: symbol S_10; initial 0; levels 0-1. FGFR3 and FGFR1 are the major FGF receptor isoforms expressed in human articular cartilage and the modification of a balance between the two might contribute to OA PMID021835001 PMID022833219 Fgfr3 is expressed in proliferating and prehypertrophic chondrocytes and functions to inhibit postnatal chondrogenesis PMID027052727 PMID015863035 MGI:95524, NCBI gene:14184 Removal of FGFR3 leads to overgrowth . activating mutations in FGFR3 account for several dysplasias such as achondrodysplasia (dawrfism) PMID025558817 PMID08630492 PMID018698630 FGFR‐3 signaling may have a chondroprotective role durin
- FGFR1: symbol S_11; initial 0; levels 0-1. FGFR3 and FGFR1 are the major FGF receptor isoforms expressed in human articular cartilage and the modification of a balance between the two might contribute to OA PMID021835001 PMID022833219 FGFR1 is expressed in hypetrophic chondrocytes and tabecular bone PMID026220993 PMID015863035 fgfr1 (FGF receptor 1) MGI:95522 , NCBI gene:14182 FGFR1 inhibitor protects against cartilage degradation in a murine model of osteoarthritis PMID027041213 PMID030201491 PMID022833219 Fgfr1 promotes osteoarthitis in articular cartilage. Loss of Fgfr1 reduces hypertophic differentiation PMID029691281 FGF2 pro-anab
- DKK1: symbol S_12; initial 0; levels 0-1; fixed. dickkopf 1 homolog (Dkk1). MGI:1329040, NCBI gene: 13380 DKK1 mRNA level negatively correlates with osteoarthritis and is regulated by osteoarthritis-associated factors. Dkk1 is a natural brake on hypertrophic differentiation in articular cartilage PMID024286177 dickkopf 1 homolog (DKK1) is a Wnt antagonist PMID022576962 Antagonizes canonical Wnt signaling by inhibiting LRP5/6 interaction with Wnt and by forming a ternary complex with the transmembrane protein KREMEN that promotes internalization of LRP5/6
- R_inflam: symbol S_13; initial 0; levels 0-1. Most pro-inflammatory cytokine activated pathways converge in the activation of the TAK1 kinase. This kinase is able to subsequently activate several pathways including ERK1/2/MAPK and NfkB related pathway. TAK1 unlock NfkB transcriptional activity via inhibtion of IkBa, a NfkB specific inhibitor. PMID020086235 Receptor of inflammatory cytokines, e.g: Toll-like receptors for IL-beta or TNA-alpha PMID024237425 Downstream target genes include ECM degrading enzymes (e.g. ADMATS5, MMP13) but gene coding for pro-inflammatory cytokines, which constitute a feedforward loop. PMID016146751 PMID01171439
- COL-X: symbol S_14; initial 0; levels 0-1; fixed. Type collagen is one of the main component of extracellular matrix typically secreted by hypertrophic chondrocytes, contributing to cartilage mineralization during osteoarthritis PMID030853397 PMID015667640 Type X collagen (col10a1): MGI:88445, NCBI gene: 12813
- RAS: symbol S_15; initial 0; levels 0-1. Several growth factors can signal through Ras signalling in a non canonical way, the nature of the receptor involved is not always well defined and we assumed that the receptor activation was lineraly correlated to Ras activation. Therefore, growth factors and cytokines directly activate Ras in the model The Ras protein and Ras/ERK1/2 axis are involved in many non-canonical biochemical signals PMID014534577 PMID011057896 PMID031450621 Ras is a proto-oncogne, part of the GTPases familly. Ras proteins are activated after activation of a transmembranar receptor (mainly EGFR Epidermal Growth Facto
- PTHrP: symbol S_16; initial 0; levels 0-1; fixed. Pathway Summary: PTHrP signals through PPR to activate PKA, Ca2+ transients and PKC pathways. Activation of the PTH/PTHrP receptor leads to activation of multiple G proteins. The activation of Gs leads to subsequent activation of adenylate cyclase and generation of cyclic AMP (cAMP). cAMP will then activate PKA, which will in turn phosphorylate Sox9, greatly increasing its activity. PMID016831900 PMID010805756 PMID01658941 PTHrP/PThrP receptor signalling breaks down hypertophy in chondrocytes and are involved in a Ihh/PthrP feedback loop controlling chondrocyte differentiation PMID09391087 PMI
- ATF4: symbol S_17; initial 0; levels 0-1. Activating transcription factor 4 (Atf4). Also known as AP-1 or CREB, MGI:88096, NCBI gene: 11911 ATF4 is a leucine-zipper-containing protein of the cAMP response element-binding protein (CREB) family. Ablation of Atf4 (Atf4−/−) in mice leads to severe skeletal defects, including delayed ossification and low bone mass, short stature and short limbs. Atf4 is expressed in proliferative and prehypertrophic growth plate and articular chondrocytes PMID019906842
- IGF-IR: symbol S_18; initial 0; levels 0-1. Insulin growth factor receptor (Igf1r): MGI:96433, NCBI gene:16001 Insulin Growth Factor receptor
- STAT1: symbol S_19; initial 0; levels 0-1. STAT1 has a transcriptional activity in the nucleus in the form of homodimers PMID026220993 signal transducer and activator of transcription-1 (Stat1) MGI:103063 , NCBI gene:20846 STAT1-p21 signalling mediates the inhibitory effects of FGFR3 on endochondral ossification & in pathological conditions PMID012960068 PMID012080084 PMID019088846 PMID011493533 STAT proteins are activated by phosphorylation thanks to JAK kinase. Intermediary JAK are not represented in the model for reason of simplification. The Stat1 in the model represents JAK/Stat1 pathway. PMID019319849 Stat1 is upregulated in rheu
- TAK1: symbol S_20; initial 0; levels 0-1. TGF-β-activating kinase (TAK1 or Map3k7). MGI:1346877. NCBI Gene: 26409 After binding to membrane receptors (e.g. Toll-like receptors for Il-B), a kinases phosphorylation cascade takes place involving IRAK and TGF-β-activating kinase (TAK1), this linear transduction is summarized under the node TAK1 in the model Downstream of TAK1, pro-inflammatory stimuli are transduced via different pathways involving p38, ERK1/2, JNK and Nf-kB PMID017947700 Pro-inflammatory cytokine pathways converge towards the activaction of TAK1 (via IRAK and other intermediraies not represented here) PMID017947700 PMID0
- Infl. cytokines: symbol S_21; initial 0; levels 0-1; fixed. Pro-inflammatory cytokines upregulate catabolic processes, ECM degrading enzymes (MMPs) and other pro-inflammatory mediator, which constitutes a feedforward loop PMID011714393 PMID021788902 Pro-inflammatory cytokines such as interleukin-1β (IL-1B) or TNF-α (TNF-alpha): Il1b MGI:96543, NCBI Gene: 16176 Several pro-inflammatory cytokines can be senses by chondrocytes and activate downstream pathways, this node represent typical cytokines such as IL-1 aof TNF-alpha with generic pro-inflammatory pathways without making distinctions for the subtility of each kind of pro-inflammatory cytokines PMID0
- MSX2: symbol S_22; initial 0; levels 0-1. mesh-less homeobox 2 (Msx2) Synonym: hox8. MGI:97169, NCBI gene:17702 Variation of Msx2 expression was shown to be associated with osteoarthritis PMID020060954 mesh-less 2 (Msx2) is expressed in resting and proliferating chondrocytes. Msx2−/− mice show, in addition to other phenotypes, defects in both endochondral and intramembranous ossification PMID010742104 Msx2 is an homeobox protein. Homeobox proteins are transcription factors that direct proper development by regulating specific temporal and spatial patterns of gene expression
- AKT: symbol S_23; initial 0; levels 0-1. Homozygous Akt1‐deficient (Akt1−/−) mice and Akt2−/− mice show similar phenotypes, including bone growth retardation PMID020187155 Phosphoinositide‐dependent serine/threonine protein kinase Akt, also called protein kinase B (PKB) Akt1 MGI:87986 NCBI Gene: 11651. Akt1 is the dominant form (among Akt1, Akt2 and Akt3) in skeletal development & in chondrocyte PMID020187155 The Pi3K/Akt axis integrates signals from pro-catabolic and pro-anabolic stimuli and regulates seemingly opposite functions PMID025659655
- SMAD7: symbol S_24; initial 0; levels 0-1; fixed. Inhibitory Smad. MGI:1100518, NCBI gene:17131 inhibitory Smads are Smad6 and Smad7. Smad7 inhbits BMPs and TGF-βs signal in multiple ways: preventing R-Smad nuclei translocation, competitively binding with type I receptor to prevent R-Smad phosphorylation, and promoting R-smads or receptor degradation by recruiting E3 ubiquitin ligases Smurf1/2 PMID027563484 Conditional-overexpression of Smad7 in MSC or stage-specific chondrocytes results in defective mesenchymal condensation, chondrocyte proliferation and chondrocyte maturation, respectively PMID018644788 TGF-β superfamily ligands can induce
- SOX9: symbol S_25; initial 0; levels 0-1. DNA-binding protein. It is one of the major transcription factor involved during chondrocyte differentiation. Deficiencies lead to the skeletal malformation syndrome campomelic dysplasia, frequently with sex reversal PMID031382142 PMID029308531 SRY (sex determining region Y)-box 9 (Sox9) MGI:98371, NCBI gene: 20682 High Mobility Group-box or SRY-box transcription factor The negative feedback loop between Runx2 and Sox9 is crucial for the control of chondroycte stability and hypertophic differenitation, during development and disease PMID029308531
- IGFI: symbol S_26; initial 0; levels 0-1; fixed. Insulin-like Growth Factor 1, IGF1 is involved in metabolism regulation and is very important for growth during development. Insulin-like Growth Factor 1 (Igf1, IGF-I). MGI:96432, NCBI gene:16000 There is a complex and cell stage-specific anabolic action of IGF-I in the growth plate PMID017446238 In articular chondrocytes, IGF-I regulates differentiation, maintenance of the differentiated phenotype, and apoptosis via a PI-3 kinase pathway that modulates ERK, p38 kinase, and PKC signaling PMID012853454 IGF-I is know is able to promote cartilage matrix production. Even though it was reported ot
- FGF: symbol S_27; initial 0; levels 0-1; fixed. FGF2 was identified as a degenerative mediator (promote catabolism) in Osteoarthritis, although its exact role is controversial PMID021996043 PMID021835001 FGFs 2, 9 and in particular FGF18 together with the receptors FGFR1 and 3 are implicated in growth plate development. PMID015863035 PMID017169623 PMID025772309 PMID026220993 Via receptor activation, FGF ligands signal through various transduction pathways such as Ras/Raf/MEK/MAPK, PI3k/Akt, STAT1, PMID020067622 Fribroblast Growth factor ligands e.g. fgf18 (shown to bind fgfr3 and promote chondrogenisis). MGI:1277980 , NCBI gene:14172 Fribro
- ALK1: symbol S_28; initial 0; levels 0-1. Activin A receptor, type II-like 1 (Acvrl1) (TβRII) MGI:1338946, NCBI Gene: 11482 Receptors of the TGF super familly, they normally function in dimers and may be activated both by TGF-beta of BMPs Upon ligand binding, they tranduces signal via phosphorylation of downstream proteins, such as, Smads. They would promote rather pro-catabolic pathways and an increase of ALK1 amount and expression was obserged in ageing population and OA. PMID028148919 PMID021638205 PMID031450621 PMID024928920
- SMAD3: symbol S_29; initial 0; levels 0-1. The TGF-beta/Smad3 axis promotes pro-anabolic signals and tend to prevent chondrocyte hypertrophy. One of the mode of action might the recruitment of HDAC4 deacetylase to limit Runx2 transcriptional activity PMID015990875 PMID011285272 PMID014534577 PMID019734454 Smad3: MGI:1201674, NCBI gene: 17127 Smad3/Smad2 transduce TGFβ signal in chondrocyte. In presence of TGFβ, Smad3 complexes with co-Smad4 and translocate in the nucleus where it has a transcriptional activity PMID027741240 PMID020804388 PMID020506210 Smad3 might be involved in both onset and progression of OA. Smad3−/− mice gradually
- SOCS: symbol S_30; initial 0; levels 0-1; fixed. They also negatively regulate the JAK/STAT pathway in cartilage and during osteoarthritis PMID019319849 PMID028245561 Suppressors of cytokine signaling -1 (Socs1). MGI:1354910, NCBI Gene: 12703 SOCS are soluble inhibitors of pro-inflammatory cytokines receptors, they prevent the downstream phosphorylation cascades. PMID011553846 PMID018950705 Socs prevent Nfkb activation by pro-inflammatory signals PMID031319599
- ERK1/2: symbol S_31; initial 0; levels 0-1. It is a signaling kinase protein transducing signals in the MAPK signalling pathways. It stands at the end of the cascade to phosphorylate and thereby activate various transcription factors. PMID014597193 PMID011057896 PMID018698181 "ERK function in cartilage is to stimulate not cell proliferation, but rather chondrocyte maturation" PMID017967876 mitogen-activated protein kinase or extracellular signal-regulated kinase1&2. ERK1 (Mapk3) MGI:1346859, NCBI gene: 26417 / ERK2 (Mapk1): MGI:1346858, NCBI gene: 26413 extracellular signal-regulated kinase. ERK1/2 = MAPK3/1
- IkBa: symbol S_32; initial 0; levels 0-1. Nuclear factor of kappa light polypeptide gene enhancer in B cells inhibitor, alpha (I(Kappa)B(alpha) or Nfkbi). MGI:104741, NCBI Gene: 18035 IκBα is a specific inhibitor of Nfkb, it binds and sequestrate Nfkb proteins in the cytosol as well as promote its translocation outside the nucelus thereby preventing its transcriptional activity PMID031319599 Ikba is also inlvonved in an autoregulatory loop with Nfkb (see GRN) PMID020086235 PMID08096091
- P38: symbol S_33; initial 0; levels 0-1. p38 or mitogen-activated protein kinase 14 (Mapk14) MGI:1346865, NCBI gene: 26416 Phosphorylation of p38 is higher in human OA compared to normal tissue and p38 inhibitor was investigated as potential OA treatment PMID019055838 PMID018698181 p38 are mammalian MAPKs activated by the upstream kinases MKK3 and MKK6. p38 phosphorylation is increased during chondrogenisis and inhibition of p38activity blocks chondrogenisis PMID014594450 PMID014597193 PMID010681543 It may be involved in the control of the Sox9 function during chondrogensis via the BMP‐2/p38 pathway. PMID018506848 p38 has important e
- NFkB: symbol S_34; initial 0; levels 0-1. NfkB is central in the intracellular transduction on pro-inflammatory signals. PMID021351054 Nuclear Factor Kappa B Subunit (NFkb1 or p50: MGI:97312 , NCBI gene:18033) / (Rela/p65 : NCBI: 19697) NF-κB regulates the expression of many cytokines and chemokines, adhesion molecules, inflammatory mediators, and several matrix degrading enzymes PMID021351054 PMID020199390 PMID031319599 NfkB is involved in the pathophysiology of osteoarthritis PMID026557379 NF-kappa-B is a homo- or heterodimeric complex formed by the Rel-like domain-containing proteins RELA/p65, RELB, NFKB1/p105, NFKB1/p50, REL and N
- RUNX2: symbol S_35; initial 0; levels 0-1. runt related transcription factor 2 (Runx2) MGI:99829, NCBI gene: 12393 Runx2 is a master transcription factor for hypertophy during endochondral ossification and it may play a important role in the development of osteoarthritis too PMID028539595 PMID029308531 Runt-related transcription factor 2; Transcription factor involved in osteoblastic differentiation and skeletal morphogenesis. Essential for both intramembranous and endochondral ossification. Also called Cbfa1 , PEBP2A or Osf2. Disease association database: OMIM600211 The negative feedback loop between Runx2 and Sox9 is crucial for the
- Destruction complex: symbol S_36; initial 0; levels 0-1. The destruction complex (DC) is a complex of which GSK3beta in an important component (MGI:1861437), other molecules are also involved (Axin, APC, PP2A...) PMID023169527 When the destruction complex is active, B-cat is degraded and Wnt downstream targets are not expressed PMID017143292 PMID021911068 When the wnt pathway is off, the transcriptional coactivator β-catenin is degraded by a multiprotein "destruction complex" that includes the tumor suppressors Axin and adenomatous polyposis coli (APC), the Ser/Thr kinases GSK-3 and CK1, protein phosphatase 2A (PP2A), and the E3-ubiquitin ligase β-T
- DLX5: symbol S_37; initial 0; levels 0-1. Homeobox transcription factor similar to Drosophila distal-less, important role in bone development and healing. NB: Homeobox proteins are transcription factors that direct proper development by regulating specific temporal and spatial patterns of gene expression. Dlx5 is expressed in (pre)hypertrophic chondrocyte and has a transcription activity promoting hypertrophy. Notably it would directly bind and activate Runx2 promotor. PMID019956613 PMID016901655 PMID018546336 PMID012895028 PMID012482714 distal-less homeobox 5: MGI:101926, NCBI gene:13395
- PKA: symbol S_38; initial 0; levels 0-1. cAMP/protein kinase A (Prkaca), MGI:97592, NCBI gene: 18747 cAMP dependent protein kinase (PKA) is involed in PTHrP signalling, it tranduces the signal by phosphorylation of the downstream targets PMID022971952 Pharmacological inhibition of PKA blocks the chondrogenic differentiation of limb bud micromass cultures PMID011092400 PMID025715393
- ALK5: symbol S_39; initial 0; levels 0-1. Transduces pro-anabolic signals upon TGFbeta ligands binding, and shows opposite effect with ALK1 PMID018333754 PMID031450621 ALK5 or transforming growth factor, beta receptor I (TβRI). Tgfbr1 MGI:98728, NCBI Gene: 21812 The ration ALK5/ALK1 decreases with ageing and osteoarthritis(OA). ALK5 downstream signalling would have a protective role against OA. PMID027563484 PMID017391995 PMID024928920 PMID028148919 PMID021638205 Loss of ALK5 induces osteoarthritis in mouse PMID028716756 The node ALK5 represents the effective heterodimer of type II receptors and the ALK5 type I receptor PMID028148919
- MMP13: symbol S_40; initial 0; levels 0-1; fixed. Matrix metalloproteinase13 mmp1, collagenase-3: MGI:1340026, NCBI gene: 17386 MMP13 is a matrix degrading enzyme typically secreted by hypertrophic chondrocytes. It would be one of the major actor of matrix degradation during endochondral ossification but also osteoarthritis. MMPs are produced by chondrocyte after pro-inflammatory stimuli PMID016146751 PMID011714393 MMPs are the effectors of cartilage degradation during osteoarthritis but first attempt to inhibit them by direct drug targetting was proven inefficient to prevent OA PMID017305507
- GREM1: symbol S_41; initial 0; levels 0-1; fixed. Grem1 has a BMP binding kinase activity, it functions has an antagonist to BMP signalling PMID024286177 PMID027769098 Gremlin1 (Grem1): MGI:1344337, NCBI gene: 23892 Gremlin mRNA level correlates with osteoarthritis (strongly decreased) and is regulated by osteoarthritis-associated factors. It is a natural brakes on hypertrophic differentiation in articular cartilage PMID024286177
- HIF-2a: symbol S_42; initial 0; levels 0-1; fixed. HIF2α is a catabolic transcription factor with a likely role in the osteoarthritic process. HIF2α can become activated by pro-inflammatory cytokines and stress in the avascular, hypoxic environment of articular cartilage PMID020495569 PMID020495570 PMID020526316 PMID021351054 Hif-2alpha (hypoxic inducible factor) coded by the gene Epas1, MGI:109169 , NCBI gene:13819 Hif-2alpha is induced in cartilage during hypoxia and HIF-2alpha enhanced promoter activities of COL10A1, MMP13 and VEGFA through specific binding to the respective hypoxia-responsive elements Hif2-alpha was associated with knee os
- IHH: symbol S_43; initial 0; levels 0-1; fixed. Ihh is involved in a major feedback loop with PthrP to regulate chondrocyte differentiation in the growth plate. Ihh stimulates the production of PTHrP and thereby delays chondrocyte hypertrophy. Overall it is major regulator on chondrocyte phenotype PMID012748651 PMID011277077 PMID016187326 PMID08662546 Indian hedgehog (Ihh) MGI:96533, NCBI gene:16147 Hedgehog (Hh) signalling pathway has critical function in bone formation. In particular Indian Hedgehog (Ihh) has an essential function in endochondral ossification PMID026023726 IHH-PTHrP would also participate in the maintenance of articular c
- SMAD-complex: symbol S_44; initial 0; levels 0-1. It is part of the Bmp canonical pathway but it is also regulated by TGB-beta in articular chondrocytes PMID022172041 Smad-complex denotes a complex formed of R-Smads and Smad4. The resulting complex has a transcriptional activity in the nucleus. PMID016322555 Smad4: MGI:894293, NCBI gene: 17128
- LEF/TCF: symbol S_45; initial 0; levels 0-1. When the Wnt pathway is activated LEF/TCF direclty bind to the Runx2 promotor to activate Runx2 transcription. PMID016575901 LEF and TCF7 are transcription factors downstream of Wnt pathway. They regulate the experssion of Wnt targets. PMID023024173 PMID022550232 Tcf7: MGI:98507; ncbi gene: 21414
- FOXO: symbol S_46; initial 0; levels 0-1. Forkhead Box O. E.g. Foxo1 MGI:1890077, NCBI Gene: 56458 "In OA chondrocytes, overexpression of FoxO1 reduced inflammatory mediators and cartilage-degrading enzymes, increased protective genes, and antagonized interleukin-1β effects" PMID029444976 FOXO synergize with the TGF-beta pathway to regulate to downstream targets PMID029444976 Deletion of Foxo showed that it is involved in expression of Col2a1 and Acan in cartilage PMID031601652 FOXO is involved in the regulation of several ECM component and the deletion of Foxo resulted in spontenous degradation of articular cartilage. PMID029444976
- B-catenin: symbol S_47; initial 0; levels 0-1. Chondrocyte-specific B-catenin deletion results in decreased proliferation and delayed hypertrophic differentiation PMID019557172 PMID020097766 β-catenin was upregulated in articular cartilage during osteoarthritis. PMID018767925 PMID022172041 Beta-catenin is an intracellular transducer of canonical Wnt pathway. Ctnnb1. MGI:88276, NCBI gene:12387
- d-EF1: symbol S_48; initial 0; levels 0-1; fixed. [delta]-EF1 or Zeb1. MGI:1344313, NCBI gene:: 21417 This gene encodes a zinc finger transcription factor. It can act as positive or negative transcriptional regulator Zeb1 is expressed in cartiage and is increased in osteoarthritic patients, it may be contribute to chondrocyte hypertophy and OA. PMID031860959 d-EF1 (or Zeb1) play a central role in the decrease of collagen II and cartilage matrix production PMID012133909
- R-Smad: symbol S_49; initial 0; levels 0-1. receptor-activated Smads (R-smad) are activated when BMP binds to its membranar receptor and they associate with Smad4 to form the Smad-complex, which has a transcriptional activity in the nucleus and transduces BMP signal. PMID014687659 PMID017886256 PMID016215986 Smad1/5/9. E.g. Smad5: MGI:1328787, NCBI gene:17129 R-smads are Smad1/5/8 in human and Smad1/5/9 in mouse.
- WNT: symbol S_50; initial 0; levels 0-1. WNTs are growth factors that play a vital role in proliferation and hypertrophy of chondrocytes. There are essential for joint health. PMID029021569 PMID019557172 PMID015866164 Wnt pathway summary: The pathway is initiated bythe binding of WNT ligands to the WNT receptor (frizzled)/co-receptor (lipoprotein receptor-related protein-LRP-5/6) complex, triggering a conformational change in the downstream molecule complex that consist of Dishevelled, adenomatosis polyposis coli (APC), axin, glycogen synthase kinase 3β (GSK3β), β-catenin, and other proteins. Through sequential changes in interaction